PRKCQ-AS1 (Homo sapiens): relations recorded in Comparative Toxicogenomics Database

PRKCQ-AS1 is affected by all-trans-retinoic acid [PMID 23724009]; benzo[a]pyrene [PMID 32234424]; cisplatin [PMID 27392435]; methylmercury chloride [PMID 27188386]; nickel atom [PMID 24768652]; propofol [PMID 35238236]; temozolomide [PMID 31758290]; thimerosal [PMID 27188386]; trichostatin A [PMID 27188386]; valproic acid [PMID 24935251, 25979313, 28001369]; vorinostat [PMID 27188386].